Organism: Homo sapiens
Source: kinase.com, family

Members (19):
BRSK1, BRSK2, CHEK1, HUNK, MARK1, MARK2, MARK3, MARK4, MELK, NUAK1, NUAK2, PASK, PRKAA1, PRKAA2, SIK1, SIK2, SIK3, SNRK, STK11

Category: CAMKL